mitotic spindle assembly checkpoint protein MAD2B
KEGG ortholog K13728
Symbol: MAD2L2

[Pathways]
- Cell cycle (map04110)
- Oocyte meiosis (map04114)
- Progesterone-mediated oocyte maturation (map04914)
- Bacterial invasion of epithelial cells (map05100)

[Diseases]
- Fanconi anemia (H00238)

[Functional classification]
- KEGG Orthology (KO) > Brite Hierarchies > Protein families: genetic information processing > Chromosome and associated proteins
- Chromosome and associated proteins > Eukaryotic type > Centromeric chromatin formation proteins > SAC (spindle assembly checkpoint) factors > Core SAC proteins

[Genes in model organisms]
- Homo sapiens (human): MAD2L2
- Mus musculus (house mouse): Mad2l2
- Drosophila melanogaster (fruit fly): PolZ2
- Arabidopsis thaliana (thale cress): REV7
- Rattus norvegicus (rat): Mad2l2
- Danio rerio (zebrafish): mad2l2
- Schizosaccharomyces pombe (fission yeast): rev7

[References]
- Iwai H et al. A bacterial effector targets Mad2L2, an APC inhibitor, to modulate host cell cycling. Cell 130:611-23 (2007) doi:10.1016/j.cell.2007.06.043
